Ortholog: FAST kinase domain-containing protein 1
KEGG ortholog K27754
Symbol: FASTKD1

Functional classification:
* KEGG Orthology (KO) > Brite Hierarchies > Protein families: genetic information processing > Mitochondrial biogenesis
* Mitochondrial biogenesis > Mitochondrial DNA transcription, translation, and replication factors > Mitochondrial transcription and translation factors > Other mitochondrial DNA transcription and translation factors

Genes in model organisms:
* Homo sapiens (human): FASTKD1
* Mus musculus (house mouse): Fastkd1
* Drosophila melanogaster (fruit fly): CG31643
* Rattus norvegicus (rat): Fastkd1
* Danio rerio (zebrafish): fastkd1

References:
* Boehm E et al. FASTKD1 and FASTKD4 have opposite effects on expression of specific mitochondrial RNAs, depending upon their endonuclease-like RAP domain. Nucleic Acids Res 45:6135-6146 (2017) doi:10.1093/nar/gkx164
